Organism: Drosophila melanogaster

Receptors in cell-cell communication lists:
- Egfr (Epidermal growth factor receptor): listed by FlyPhoneDB, FlyPhoneDB2; EGFR signaling pathway; high rank; annotation

Ligand: grk
Protein name: Protein gurken